# [protein]-lanthionine hydrolase
KEGG reaction R13365

[Equation]
[Protein]-L-serine + [Protein]-L-cysteine <=> [Protein] with lanthionine crosslink + H2O

[Compounds]
H2O (C00001, H2O)
[Protein]-L-serine (C02189, C4H6N2O3R2)
[Protein]-L-cysteine (C02743, C4H6N2O2SR2)
[Protein] with lanthionine crosslink (C22954, C6H8N2O2SR4)

[Enzymes]
lanthipeptide synthase (EC 3.13.2.4)

[Comment]
two-step reaction (see R13366+R13367)
